OptFlux repository model iOD907: Alanine, aspartate and glutamate metabolism and Carbon fixation in photosynthetic organisms
Organism: Kluyveromyces lactis NRRL Y-1140
2 reactions and 2 genes.

- C00026 2-Oxoglutarate + C00049 L-Aspartate <-> C00036 Oxaloacetate + C00025 L-Glutamate in the cytoplasmic. R00355 C3 (L-Aspartate+2-Oxoglutarate<=>Oxaloacetate+L-Glutamate) (EC 2.6.1.1), encoded by AAT1_KLULA_KLLA0F13640g or AAT2_KLULA_KLLA0F17754g. KEGG R00355.
- C00026 2-Oxoglutarate + C00049 L-Aspartate <-> C00036 Oxaloacetate + C00025 L-Glutamate in the mitochondrial. R00355 C4 (L-Aspartate+2-Oxoglutarate<=>Oxaloacetate+L-Glutamate) (EC 2.6.1.1), encoded by AAT1_KLULA_KLLA0F13640g or AAT2_KLULA_KLLA0F17754g. KEGG R00355.